protein geranylgeranyltransferase type II
EC 2.5.1.60
Class: Transferases > Transferring alkyl or aryl groups, other than methyl groups > Transferring alkyl or aryl groups, other than methyl groups (only sub-subclass identified to date)
Systematic name: geranylgeranyl-diphosphate:protein-cysteine geranyltransferase
Also called: GGTaseII; Rab geranylgeranyltransferase; RabGGTase; geranylgeranyl-diphosphate,geranylgeranyl-diphosphate:protein-cysteine geranyltransferase

Reaction
geranylgeranyl diphosphate + protein-cysteine = S-geranylgeranyl-protein + diphosphate

Substrates
geranylgeranyl diphosphate; protein-cysteine

Products
S-geranylgeranyl-protein; diphosphate

Comment
This enzyme, along with protein farnesyltransferase (EC 2.5.1.58) and protein geranylgeranyltransferase type I (EC 2.5.1.59), constitutes the protein prenyltransferase family of enzymes. Attaches geranylgeranyl groups to two C-terminal cysteines in Ras-related GTPases of a single family, the Rab family (Ypt/Sec4 in lower eukaryotes) that terminate in XXCC, XCXC and CCXX motifs. Reaction is entirely dependent on the Rab substrate being bound to Rab escort protein (REP). Post-translational modification with the geranylgeranyl moiety is essential for Rab GTPases to be able to control the processes of membrane docking and fusion [5].

Orthologs
geranylgeranyl transferase type-2 subunit alpha (RABGGTA, K14050): human RABGGTA; budding yeast BET4; Arabidopsis RGTA1, RGTA2
geranylgeranyl transferase type-2 subunit beta (RABGGTB, K05956): human RABGGTB; budding yeast BET2; Arabidopsis RGTB2, RGTB1

History
EC 2.5.1.60 created 2003

References
Casey PJ and Seabra MC. Protein prenyltransferases. J Biol Chem 271:5289-92 (1996) PMID:8621375
Wilson AL et al. Prenylation of Rab8 GTPase by type I and type II geranylgeranyl transferases. Biochem J 333 ( Pt 3):497-504 (1998) PMID:9677305
Zhang H et al. Crystal structure of Rab geranylgeranyltransferase at 2.0 A resolution. Structure Fold Des 8:241-51 (2000) PMID:10745007
Thoma NH et al. Double prenylation by RabGGTase can proceed without dissociation of the mono-prenylated intermediate. J Biol Chem 276:48631-6 (2001) PMID:11591706
Rak A et al. In vitro assembly, purification, and crystallization of the rab geranylgeranyl transferase:substrate complex. Protein Expr Purif 25:23-30 (2002) PMID:12071695
Gibbs RA. Prenyl transfer and the enzymes of terpenoid and steroid biosynthesis. In: Sinnott M (ed). Comprehensive Biological Catalysis. A Mechanistic Reference. Vol. 1. San Diego, CA: Academic Press; 1998. p. 31-118.
